dehydroepiandrosterone 3-sulfate(out) + n H(+)(out) = dehydroepiandrosterone 3-sulfate(in) + n H(+)(in)
Rhea reaction RHEA:75487

Left side:
- dehydroepiandrosterone 3-sulfate [dehydroepiandrosterone sulfate(1−)] (outside): CHEBI:57905; formula C19H27O5S, charge -1; SMILES C[C@]12CC[C@H](OS(=O)(=O)[O-])CC1=CC[C@@H]1[C@@H]2CC[C@]2(C)C(=O)CC[C@@H]12
- n x H(+) [hydron] (outside): CHEBI:15378; formula H, charge 1; SMILES [H+]
Right side:
- dehydroepiandrosterone 3-sulfate [dehydroepiandrosterone sulfate(1−)] (inside): CHEBI:57905; formula C19H27O5S, charge -1; SMILES C[C@]12CC[C@H](OS(=O)(=O)[O-])CC1=CC[C@@H]1[C@@H]2CC[C@]2(C)C(=O)CC[C@@H]12
- n x H(+) [hydron] (inside): CHEBI:15378; formula H, charge 1; SMILES [H+]
Reaction SMILES (left to right): [H][C@@]12CC=C3C[C@@H](OS(=O)(=O)[O-])CC[C@]3(C)[C@@]1([H])CC[C@]1(C)C(=O)CC[C@@]21[H].[H+].[H+].[H+].[H+].[H+]>>[H][C@@]12CC=C3C[C@@H](OS(=O)(=O)[O-])CC[C@]3(C)[C@@]1([H])CC[C@]1(C)C(=O)CC[C@@]21[H].[H+].[H+].[H+].[H+].[H+]
Status: approved, transport across a membrane, chemically balanced.

Enzymes curated in Swiss-Prot (6 proteins, 6 organisms):
- Homo sapiens (Human): SLC46A3, Lysosomal proton-coupled steroid conjugate and bile acid symporter SLC46A3 (Q7Z3Q1; experimental; PMID:36741448)
- Bos taurus (Bovine): SLC46A3, Lysosomal proton-coupled steroid conjugate and bile acid symporter SLC46A3 (A5D7V7; by similarity)
- Gallus gallus (Chicken): SLC46A3, Lysosomal proton-coupled steroid conjugate and bile acid symporter SLC46A3 (Q5F4B8; by similarity)
- Mus musculus (Mouse): Slc46a3, Lysosomal proton-coupled steroid conjugate and bile acid symporter SLC46A3 (Q9DC26; by similarity)
- Pongo abelii (Sumatran orangutan) (Pongo pygmaeus abelii): SLC46A3, Lysosomal proton-coupled steroid conjugate and bile acid symporter SLC46A3 (Q5RBM3; by similarity)
- Rattus norvegicus (Rat): Slc46a3, Lysosomal proton-coupled steroid conjugate and bile acid symporter SLC46A3 (Q5BK75; by similarity)

Literature: PMID:36741448
